Caption: Surfactin synthesis pathway network reconstruction based on KEGG database. A Sucrose metabolism. B TCA cycle with Asp and Glu metabolism. C Branched-chain amino acid metabolism. D Fatty acid metabolism. E Surfactin biosynthesis. The numbers indicate the absolute value of log2FoldChange in transcript levels of relative genes in the sample C14 and C15 relative to those in control sample. The colors red and green show considerable upregulation and downregulation, respectively. The numbers at left and right side of the gene name indicate the transcriptome results of samples C14 vs control and C15 vs control, respectively
Paper: Regulation mechanism and bioactivity characteristic of surfactin homologues with C14 and C15 fatty acid chains. Yumeng Su, et al. Microb Cell Fact. 2024;23(NA). PMC10967112, F4
Pathway figure: Surfactin synthesis pathway network reconstruction based on KEGG database
